2-Hexaprenylphenol + Oxygen + NADPH <=> 2-Hexaprenyl-6-hydroxyphenol + NADP+ + H2O
KEGG reaction R04980

Equation
2-Hexaprenylphenol + Oxygen + NADPH <=> 2-Hexaprenyl-6-hydroxyphenol + NADP+ + H2O

Compounds
- H2O (C00001, H2O)
- NADPH (C00005, C21H30N7O17P3)
- NADP+ (C00006, C21H29N7O17P3)
- Oxygen (C00007, O2)
- 2-Hexaprenylphenol (C05800, C36H54O)
- 2-Hexaprenyl-6-hydroxyphenol (C05801, C36H54O2)

Substrate-product pairs
- NADPH / NADP+ (RC00001)
- 2-Hexaprenylphenol / 2-Hexaprenyl-6-hydroxyphenol (RC00046)

Enzymes
- (EC 1.14.13.-)
